EC 3.1.3.48: protein-tyrosine-phosphatase (BRENDA) (part 11 of 26)
Reaction: [a protein]-tyrosine phosphate + H2O = [a protein]-tyrosine + phosphate
KM in Homo sapiens: 0.015 mM for phosphotyrosyl bovine serum albumin [Roome 1988]; 0.00011 mM for bovine serum albumin (calculated as mM phosphate released, enzyme subtype 1B, cytoplasmic and membrane-bound form) [Tonks 1988a]; 0.00014 mM for myelin basic protein (calculated as mM phosphate released, enzyme subtype 1A, cytoplasmic form) [Tonks 1988a]; 0.00025 mM for myelin basic protein (calculated as mM phosphate released, enzyme subtype 1B, cytoplasmic and membrane-bound form) [Tonks 1988a]; 0.00026 mM for bovine serum albumin (calculated as mM phosphate released, enzyme subtype 1A, cytoplasmic form) [Tonks 1988a]; 0.00028 mM for lysozyme (calculated as mM phosphate released, enzyme subtype 1B, cytoplasmic and membrane-bound form) [Tonks 1988a]; 0.00045 mM for lysozyme (calculated as mM phosphate released , enzyme subtype 1A, cytoplasmic form) [Tonks 1988a]; 0.169 mM for 4-nitrophenyl phosphate (pH 5) [Waheed 1988]; 1.6 mM for phosphotyrosine [Waheed 1988]; 2.1 mM for 4-nitrophenyl phosphate (pH 7) [Waheed 1988]; 0.012 mM for lysozyme [Sorio 1995]; 0.0126 mM for myelin basic protein [Sorio 1995]; 3.5 mM for 4-nitrophenyl phosphate [Sorio 1995]; 0.059-0.789 mM for platelet-derived growth factor receptor (value varies with the point of tyrosine phosphorylation, values for truncated enzyme reduced relative to wild-type form) [Dechert 1984]; 0.08 mM for 4-nitrophenyl phosphate (truncated enzyme b-PTP1B(DELTA321)) [Hoppe 1994]; 0.1 mM for 4-nitrophenyl phosphate (truncated enzyme PTP1B(DELTA321)) [Hoppe 1994]; 0.11 mM for 4-nitrophenyl phosphate (truncated enzyme b-PTP1B(DELTA299)) [Hoppe 1994]; 0.38 mM for 4-nitrophenyl phosphate [Hoppe 1994]; 0.142 mM for TSTEPQpYQPGENL [Harder 1994]; 0.175 mM for GESDGGpYMDMSKD [Harder 1994]; 0.33 mM for TGFLTELpYVATRWY [Harder 1994]; 2.5 mM for 4-nitrophenyl phosphate [Harder 1994]; 0.0017 mM for lysozyme (enzyme SH-PTP2) [Sugimoto 1993]; 0.0019 mM for lysozyme (enzyme PTP1C) [Sugimoto 1993]; 24-38 mM for 4-nitrophenyl phosphate (value for the PTPase domain) [Pei 1993]; 148 mM for 4-nitrophenyl phosphate (value for the full length enzyme) [Pei 1993]; 0.015 mM for fluorescein diphosphate (22°C, pH 5.5) [Romsicki 2003a]; 1.1 mM for 4-nitrophenyl phosphate (22°C, pH 5.5) [Romsicki 2003a]; 1.1 mM for acetyl-DADEpYL-NH2 (pH 7.0, 30°C, isoform PTPH1) [Pedersen 2004]; 1.84 mM for acetyl-DADEpYL-NH2 (pH 7.0, 30°C, isoform PTP1B, mutant F182H) [Pedersen 2004]; 4.04 mM for acetyl-DADEpYL-NH2 (pH 7.0, 30°C, isoform PTP1B) [Pedersen 2004]
KM in Homo sapiens: 97.5 mM for acetyl-DADEpYL-NH2 (pH 7.0, 30°C, isoform PTPH1, mutant H182F) [Pedersen 2004]; 0.00035 mM for DADEpYLIPQQG (pH 7.0, 30°C, mutant Q262A) [Xie 2002]; 0.0026 mM for DADEpYLIPQQG (pH 7.0, 25°C, wild type) [Xie 2002]; 0.051 mM for DADEpYLIPQQG (pH 7.0, 30°C, mutant D181A/Q262A) [Xie 2002]; 0.056 mM for DADEpYLIPQQG (pH 7.0, 25°C, mutant D181A) [Xie 2002]; 0.058 mM for p-nitrophenyl phosphate (pH 7.0, 30°C, mutant D181A/Q262A) [Xie 2002]; 0.08 mM for p-nitrophenyl phosphate (pH 7.0, 25°C, mutant D181A) [Xie 2002]; 2.4 mM for p-nitrophenyl phosphate (pH 7.0, 25°C, wild type) [Xie 2002]; 0.0228 mM for acetyl-DADEpY-NH2 (pH 5.5, 30°C, PTP1B) [Peters 2000]; 0.0246 mM for acetyl-DADEpY-NH2 (pH 5.5, 30°C, PTP1B, mutants R47V, D48N) [Peters 2000]; 0.0424 mM for acetyl-DADEpY-NH2 (pH 5.5, 30°C, PTP1B, mutants M258C, G259Q) [Peters 2000]; 0.219 mM for acetyl-DADEpY-NH2 (pH 5.5, 30°C, PTPalpha) [Peters 2000]; 1.1 mM for p-nitrophenyl phosphate (22°C, pH 6.0, mutant C215D) [Romsicki 2003b]; 1.4 mM for p-nitrophenyl phosphate (22°C, pH 6.0, wild type) [Romsicki 2003b]; 5.4 mM for p-nitrophenyl phosphate (22°C, pH 4.5, mutant C215D) [Romsicki 2003b]; 5.8 mM for p-nitrophenyl phosphate (22°C, pH 4.5, wild type) [Romsicki 2003b]; 2.4 mM for 4-nitrophenyl phosphate (pH 5.0) [Qi 2002]; 3.2 mM for phosphotyrosine (pH 5.0) [Qi 2002]; 8.5 mM for phosphotyrosine (pH 7.0) [Qi 2002]; 9.5 mM for 4-nitrophenyl phosphate (pH 7.0) [Qi 2002]; 0.0029 mM for insulin receptor phosphopeptide (isoform PTP1B, 37°C, pH 6.9) [Welte 2005]; 0.02 mM for 4,6,8-trimethyl-2-oxo-2H-chromen-7-yl dihydrogen phosphate (isoform PTP1B, 37°C, pH 6.9) [Welte 2005]; 0.156 mM for 4,6,8-trimethyl-2-oxo-2H-chromen-7-yl dihydrogen phosphate (isoform CD45, 37°C, pH 6.9) [Welte 2005]; 1.4 mM for 4-nitrophenyl phosphate (isoform PTP1B, 37°C, pH 6.9) [Welte 2005]; 2.8 mM for 4-nitrophenyl phosphate (mutant 416AA, PTPalpha, 25°C, pH 7.0) [McCain 2004]; 2.9 mM for 4-nitrophenyl phosphate (mutant 529AA, PTPalpha, 25°C, pH 7.0) [McCain 2004]; 2.9 mM for 4-nitrophenyl phosphate (wild-type PTPalpha, 25°C, pH 7.0) [McCain 2004]; 4.6 mM for 4-nitrophenyl phosphate (mutant G496V, PTPalpha, 25°C, pH 7.0) [McCain 2004]; 0.38 mM for 4-nitrophenyl phosphate (wild-type, pH 6.3) [Montalibet 2006]; 1.1 mM for 4-nitrophenyl phosphate (mutant S295F, pH 6.3) [Montalibet 2006]; 5.2 mM for difluoromethylumbelliferyl phosphate (wild-type, pH 6.3) [Montalibet 2006]; 11.1 mM for difluoromethylumbelliferyl phosphate (mutant S295F, pH 6.3) [Montalibet 2006]
KM in Homo sapiens: 15 mM for 3,6-fluorescein diphosphate (mutant S295F, pH 6.3) [Montalibet 2006]; 19 mM for 3,6-fluorescein diphosphate (wild-type, pH 6.3) [Montalibet 2006]; 0.0005 mM for Cdk2-pTpY/CycA (in 50 mM Tris, 50 mM Bis-Tris, 100 mM Na acetate, pH 6.0-6.5, at 5-25°C) [Sohn 2007b]; 10 mM for p-nitrophenyl phosphate (in 50 mM Tris, 50 mM Bis-Tris, 100 mM Na acetate, pH 6.0-6.5, at 5-25°C) [Sohn 2007b]; 0.0096 mM for GNGDpYMPMSPKS (reaction catalyzed by the full-length enzyme in 50 mM Tris-HCl, pH 7.5, 50 mM NaCl, and 3 mM dithiothreitol, at 25°C) [Picha 2007]; 0.0191 mM for GNGDpYMPMSPKS (reaction catalyzed by the catalyctic domain of the enzyme in 50 mM Tris-HCl, pH 7.5, 50 mM NaCl, and 3 mM dithiothreitol, at 25°C) [Picha 2007]; 1.7 mM for p-nitrophenyl phosphate (reaction catalyzed by the full-length enzyme in 50 mM Tris-HCl, pH 7.5, 50 mM NaCl, and 3 mM dithiothreitol, at 25°C) [Picha 2007]; 2.7 mM for p-nitrophenyl phosphate (reaction catalyzed by the catalyctic domain of the enzyme in 50 mM Tris-HCl, pH 7.5, 50 mM NaCl, and 3 mM dithiothreitol, at 25°C) [Picha 2007]; 0.0111 mM for 6,8-difluoro-4-methylumbelliferyl phosphate (MKP-4, in 20 mM Tris-HCl (pH 8.0) containing 2 mM dithiothreitol) [Jeong 2006b]; 0.0173 mM for 6,8-difluoro-4-methylumbelliferyl phosphate (MKP-3, in 20 mM Tris-HCl (pH 8.0) containing 2 mM dithiothreitol) [Jeong 2006b]; 0.0448 mM for 6,8-difluoro-4-methylumbelliferyl phosphate (VHR, in 20 mM Tris-HCl (pH 8.0) containing 2 mM dithiothreitol) [Jeong 2006b]; 0.0795 mM for 6,8-difluoro-4-methylumbelliferyl phosphate (MKP-5, in 20 mM Tris-HCl (pH 8.0) containing 2 mM dithiothreitol) [Jeong 2006b]; 0.0024 mM for p-nitrophenyl phosphate [Chen 2007]; 2.4 mM for p-nitrophenyl phosphate (mutant enzyme C129S, at pH 7.0 and 25°C) [Yu 2007]; 2.4 mM for p-nitrophenyl phosphate (mutant enzyme T36E, at pH 7.0 and 25°C) [Yu 2007]; 2.8 mM for p-nitrophenyl phosphate (mutant enzyme K138A, at pH 7.0 and 25°C) [Yu 2007]; 3.8 mM for p-nitrophenyl phosphate (mutant enzyme R33A, at pH 7.0 and 25°C) [Yu 2007]; 3.9 mM for p-nitrophenyl phosphate (mutant enzyme L29A, at pH 7.0 and 25°C) [Yu 2007]; 4 mM for p-nitrophenyl phosphate (mutant enzyme F28A, at pH 7.0 and 25°C) [Yu 2007]; 4.2 mM for p-nitrophenyl phosphate (wild type enzyme, at pH 7.0 and 25°C) [Yu 2007]; 4.5 mM for p-nitrophenyl phosphate (mutant enzyme S35E, at pH 7.0 and 25°C) [Yu 2007]; 6.9 mM for p-nitrophenyl phosphate (mutant enzyme S35E/T36E, at pH 7.0 and 25°C) [Yu 2007]; 0.56 mM for 4-nitrophenyl phosphate (mutant enzyme D236A/Q314A, at 30°C, in 0.15 M Bis-Tris, pH 6.0) [Critton 2008]
KM in Homo sapiens: 1.31 mM for 4-nitrophenyl phosphate (mutant enzyme D236A, at 30°C, in 0.15 M Bis-Tris, pH 6.0) [Critton 2008]; 2.11 mM for 4-nitrophenyl phosphate (mutant enzyme Q314A, at 30°C, in 0.15 M Bis-Tris, pH 6.0) [Critton 2008]; 3.26 mM for 4-nitrophenyl phosphate (wild type enzyme, at 30°C, in 0.15 M Bis-Tris, pH 6.0) [Critton 2008]; 0.0027 mM for DADEpYLIPQQG (wild type PTPH1, in the presence of fluorescein arsenical hairpin binder, in 50 mM 3,3-dimethylglutarate at pH 7.0, 1 mM EDTA, and 50 mM NaCl, at 22°C) [Zhang 2008a]; 0.0031 mM for DADEpYLIPQQG (wild type PTPH1, in the absence of fluorescein arsenical hairpin binder, in 50 mM 3,3-dimethylglutarate at pH 7.0, 1 mM EDTA, and 50 mM NaCl, at 22°C) [Zhang 2008a]; 0.0035 mM for DADEpYLIPQQG (CCPGCC-insertion mutant PTPH1-816, in the absence of fluorescein arsenical hairpin binder, in 50 mM 3,3-dimethylglutarate at pH 7.0, 1 mM EDTA, and 50 mM NaCl, at 22°C) [Zhang 2008a]; 0.0077 mM for DADEpYLIPQQG (CCPGCC-insertion mutant PTPH1-816, in the presence of fluorescein arsenical hairpin binder, in 50 mM 3,3-dimethylglutarate at pH 7.0, 1 mM EDTA, and 50 mM NaCl, at 22°C) [Zhang 2008a]; 0.077 mM for DADEpYLIPQQG (wild type PTPalpha, in the presence of fluorescein arsenical hairpin binder, in 50 mM 3,3-dimethylglutarate at pH 7.0, 1 mM EDTA, and 50 mM NaCl, at 22°C) [Zhang 2008a]; 0.082 mM for DADEpYLIPQQG (wild type PTPalpha, in the absence of fluorescein arsenical hairpin binder, in 50 mM 3,3-dimethylglutarate at pH 7.0, 1 mM EDTA, and 50 mM NaCl, at 22°C) [Zhang 2008a]; 0.084 mM for DADEpYLIPQQG (CCPGCC-insertion mutant PTPalpha-406, in the absence of fluorescein arsenical hairpin binder, in 50 mM 3,3-dimethylglutarate at pH 7.0, 1 mM EDTA, and 50 mM NaCl, at 22°C) [Zhang 2008a]; 0.1 mM for DADEpYLIPQQG (CCPGCC-insertion mutant PTPalpha-406, in the presence of fluorescein arsenical hairpin binder, in 50 mM 3,3-dimethylglutarate at pH 7.0, 1 mM EDTA, and 50 mM NaCl, at 22°C) [Zhang 2008a]; 0.0036 mM for DNL-(3,5-difluoro)YpYWD (pH 7.4) [Gopishetty 2008]; 0.0058 mM for DNLYpYWD (pH 7.4) [Gopishetty 2008]; 0.006 mM for REYEFpYAA (pH 7.4) [Gopishetty 2008]; 0.013 mM for DDT-(3,5-difluoro)YDpYAA (pH 7.4) [Gopishetty 2008]; 0.014 mM for DDTYDpYAA (pH 7.4) [Gopishetty 2008]; 0.014 mM for RE-(3,5-difluoro)YEFpYAA (pH 7.4) [Gopishetty 2008]; kinetics of WPD loop insertion cysteine mutants, overview [Zhang 2008c]; 0.54 mM for 4-nitrophenyl phosphate (pH 7.0, 22°C, mutant P181C) [Zhang 2008c]; 0.85 mM for 4-nitrophenyl phosphate (pH 7.0, 22°C, mutant P181C/E187C) [Zhang 2008c]
KM in Homo sapiens: 1.3 mM for 4-nitrophenyl phosphate (pH 7.0, 22°C, mutant G184C) [Zhang 2008c]; 1.9 mM for 4-nitrophenyl phosphate (pH 7.0, 22°C, mutant P181C/P186C) [Zhang 2008c]; 2.3 mM for 4-nitrophenyl phosphate (pH 7.0, 22°C, mutant E187C/S188C) [Zhang 2008c]; 2.5 mM for 4-nitrophenyl phosphate (pH 7.0, 22°C, wild-type enzyme) [Zhang 2008c]; 2.5 mM for 4-nitrophenyl phosphate (pH 7.0, 22°C, mutant P186C) [Zhang 2008c]; 2.7 mM for 4-nitrophenyl phosphate (pH 7.0, 22°C, mutant E187C) [Zhang 2008c]; 2.7 mM for 4-nitrophenyl phosphate (pH 7.0, 22°C, mutant V185C) [Zhang 2008c]; 3.1 mM for 4-nitrophenyl phosphate (pH 7.0, 22°C, mutant F183C) [Zhang 2008c]; 3.1 mM for 4-nitrophenyl phosphate (pH 7.0, 22°C, mutant P186C/E187C) [Zhang 2008c]; 0.58 mM for 4-nitrophenyl phosphate (pH 5.5, 25°C) [Brandao 2010]; 0.0032 mM for WDEDFpYDWEF (pH 7.4, temperature not specified in the publication, SHP-1) [Ren 2011]; 0.0063 mM for WDEDFpYDWEF (pH 7.4, temperature not specified in the publication, SHP-2) [Ren 2011]; 0.013 mM for FDIDIpYAA (pH 7.4, temperature not specified in the publication, SHP-1) [Ren 2011]; 0.017 mM for DWEDFpYAA (pH 7.4, temperature not specified in the publication, SHP-2) [Ren 2011]; 0.022 mM for AWSpYADpYAA (pH 7.4, temperature not specified in the publication, SHP-1) [Ren 2011]; 0.023 mM for DFEDFpYAA (pH 7.4, temperature not specified in the publication, SHP-2) [Ren 2011]; 0.027 mM for EIFDFpYAA (pH 7.4, temperature not specified in the publication, SHP-1) [Ren 2011]; 0.028 mM for FYDIDpYAA (pH 7.4, temperature not specified in the publication, SHP-1) [Ren 2011]; 0.028 mM for DAEDFpYAA (pH 7.4, temperature not specified in the publication, SHP-2) [Ren 2011]; 0.031 mM for FDEDFpYAA (pH 7.4, temperature not specified in the publication, SHP-2) [Ren 2011]; 0.034 mM for ADEDFpYAA (pH 7.4, temperature not specified in the publication, SHP-2) [Ren 2011]; 0.039 mM for FDIDIpYAA (pH 7.4, temperature not specified in the publication, SHP-2) [Ren 2011]; 0.043 mM for WDEDFpYAA (pH 7.4, temperature not specified in the publication, SHP-2) [Ren 2011]; 0.045 mM for WAGDDpYAA (pH 7.4, temperature not specified in the publication, SHP-1) [Ren 2011]; 0.046 mM for WDEDFpYSASA (pH 7.4, temperature not specified in the publication, SHP-2) [Ren 2011]; 0.048 mM for SASASpYDWEF (pH 7.4, temperature not specified in the publication, SHP-1) [Ren 2011]; 0.053 mM for WDEDFpYSASA (pH 7.4, temperature not specified in the publication, SHP-1) [Ren 2011]; 0.054 mM for EIFDFpYAA (pH 7.4, temperature not specified in the publication, SHP-2) [Ren 2011]
KM in Homo sapiens: 0.058 mM for AKFEDTpYAA (pH 7.4, temperature not specified in the publication, SHP-1) [Ren 2011]; 0.066 mM for FYDIDpYAA (pH 7.4, temperature not specified in the publication, SHP-2) [Ren 2011]; 0.068 mM for WAGDDpYAA (pH 7.4, temperature not specified in the publication, SHP-2) [Ren 2011]; 0.075 mM for AVWEFpYpYAA (pH 7.4, temperature not specified in the publication, SHP-1) [Ren 2011]; 0.091 mM for AYTEpYTpYAA (pH 7.4, temperature not specified in the publication, SHP-1) [Ren 2011]; 0.15 mM for WDEDFpYRWKF (pH 7.4, temperature not specified in the publication, SHP-1) [Ren 2011]; 0.18 mM for SASASpYDWEF (pH 7.4, temperature not specified in the publication, SHP-2) [Ren 2011]; 0.21 mM for WDEDFpYRWKF (pH 7.4, temperature not specified in the publication, SHP-2) [Ren 2011]; 0.49 mM for ARKRIpYAA (pH 7.4, temperature not specified in the publication, RPTPalpha) [Ren 2011]; 0.53 mM for SASASpYSASA (pH 7.4, temperature not specified in the publication, RPTPalpha) [Ren 2011]; 0.56 mM for WRKRFpYDWEF (pH 7.4, temperature not specified in the publication, SHP-2) [Ren 2011]; 0.77 mM for LIEDNEpYTARQGA (pH 7.4, temperature not specified in the publication, RPTPalpha) [Ren 2011]; 0.78 mM for WRKRFpYDWEF (pH 7.4, temperature not specified in the publication, SHP-1) [Ren 2011]; 1.07 mM for TATEPQpYQPGEN (pH 7.4, temperature not specified in the publication, RPTPalpha) [Ren 2011]; 1.16 mM for TSTEPQpYQPGENL (pH 7.4, temperature not specified in the publication, RPTPalpha) [Ren 2011]; 1.2 mM for RRISTpYAA (pH 7.4, temperature not specified in the publication, RPTPalpha) [Ren 2011]; 1.4 mM for EADTApYAA (pH 7.4, temperature not specified in the publication, RPTPalpha) [Ren 2011]; 1.99 mM for SASASpYSASA (pH 7.4, temperature not specified in the publication, SHP-1) [Ren 2011]; 2.3 mM for SASASpYSASA (pH 7.4, temperature not specified in the publication, SHP-2) [Ren 2011]; 2.6 mM for AAAAApYRHRR (pH 7.4, temperature not specified in the publication, RPTPalpha) [Ren 2011]; kinetic analyses of the effects of D92A and G129E mutations on the phospholipid and phosphoprotein phosphatase activities of PTEN [Chia 2010]; 0.0039 mM for 6,8-difluoro-4-methylumbelliferyl phosphate (at pH 7.4 and 25°C) [Bellomo 2014]; 0.119 mM for PQDKEY-pY-KVKEPG (pH 6.4, 25°C, recombinant PTPepsilon D1 domain, substrate is a JAK2 peptide) [Lountos 2018]; 0.124 mM for RKGSGD-pY-MPMSPK (pH 6.4, 25°C, recombinant PTPepsilon D1 domain, substrate is a IRS1 peptide) [Lountos 2018]; 0.127 mM for PGSAAP-pY-LKTKFI (pH 6.4, 25°C, recombinant PTPepsilon D1 domain, substrate is a STAT3 peptide) [Lountos 2018]
KM in Homo sapiens: Michaelis-Menten kinetics [Srinivasan 2016, Korntner 2018, Ottana 2017, Jiang 2015]; 0.64 mM for 4-nitrophenyl phosphate (pH 7.3, 22°C, recombinant enzyme) [Srinivasan 2016]; 1.04 mM for 4-nitrophenyl phosphate (pH 7.3, 22°C, recombinant enzyme) [Srinivasan 2016]; 37 mM for bis(4-nitrophenyl) phosphate (pH 7.3, 22°C, recombinant enzyme) [Srinivasan 2016]; Michaelis-Menten kinetic modeling [Hjortness 2018]; kinetic isotope effects. In the VHZ reaction protonation of the leaving group lags behind P-O bond cleavage, evidenced by the small normal 15(V/K) values indicating a partial negative charge on the leaving group, as well as the more normal 18(V/K)bridge KIEs. The active form of the substrate is the dianion [Hengge 2015]; kinetic isotope effects. The active form of the substrate is the dianion [Hengge 2015]; steady-state kinetic study, Lineweaver-Burk plots [Hon 2017]; 0.8018 mM for 4-nitrophenyl phosphate (pH 7.0, 37°C, recombinant enzyme) [Jiang 2015]; 0.0215 mM for [Eps15 peptide846-854 P850V]-tyrosine phosphate (recombinant wild-type enzyme, pH and temperature not specified in the publication) [Chen 2015]; 0.0438 mM for [Eps15 peptide846-854]-tyrosine phosphate (recombinant wild-type enzyme, pH and temperature not specified in the publication) [Chen 2015]
kcat in Homo sapiens: 0.66-7.2 s-1 for platelet-derived growth factor receptor (value varies with the point ot tyrosine phosphorylation, values for truncated enzyme increased relative to wild-type form) [Dechert 1984]; 177 s-1 for TGFLTELpYVATRWY [Harder 1994]; 200 s-1 for GESDGGpYMDMSKD [Harder 1994]; 258 s-1 for TSTEPQpYQPGENL [Harder 1994]; 0.11 s-1 for lysozyme (enzyme SH-PTP2) [Sugimoto 1993]; 0.14 s-1 for lysozyme (enzyme PTP1C) [Sugimoto 1993]; 0.35 s-1 for lysozyme (enzyme PTP2C, SH2 domain deleted) [Sugimoto 1993]; 2 s-1 for 4,6,8-trimethyl-2-oxo-2H-chromen-7-yl dihydrogen phosphate (isoform CD45, 37°C, pH 6.9) [Welte 2005]; 16.8 s-1 for 4,6,8-trimethyl-2-oxo-2H-chromen-7-yl dihydrogen phosphate (isoform PTP1B, 37°C, pH 6.9) [Welte 2005]; 27.5 s-1 for 4-nitrophenyl phosphate (isoform PTP1B, 37°C, pH 6.9) [Welte 2005]; 61.5 s-1 for insulin receptor phosphopeptide (isoform PTP1B, 37°C, pH 6.9) [Welte 2005]; 71.6 s-1 for 4,6,8-trimethyl-2-oxo-2H-chromen-7-yl dihydrogen phosphate (isoform CD45, 37°C, pH 6.9) [Welte 2005]; 0.77 s-1 for 4-nitrophenyl phosphate (mutant 416AA, PTPalpha, 25°C, pH 7.0) [McCain 2004]; 1.25 s-1 for 4-nitrophenyl phosphate (mutant 529AA, PTPalpha, 25°C, pH 7.0) [McCain 2004]; 1.26 s-1 for 4-nitrophenyl phosphate (wild-type PTPalpha, 25°C, pH 7.0) [McCain 2004]; 1.74 s-1 for 4-nitrophenyl phosphate (mutant G496V, PTPalpha, 25°C, pH 7.0) [McCain 2004]; 2.9 s-1 for p-nitrophenyl phosphate (reaction catalyzed by the full-length enzyme in 50 mM Tris-HCl, pH 7.5, 50 mM NaCl, and 3 mM dithiothreitol, at 25°C) [Picha 2007]; 3.1 s-1 for p-nitrophenyl phosphate (reaction catalyzed by the catalyctic domain of the enzyme in 50 mM Tris-HCl, pH 7.5, 50 mM NaCl, and 3 mM dithiothreitol, at 25°C) [Picha 2007]; 7.7 s-1 for GNGDpYMPMSPKS (reaction catalyzed by the full-length enzyme in 50 mM Tris-HCl, pH 7.5, 50 mM NaCl, and 3 mM dithiothreitol, at 25°C) [Picha 2007]; 18.4 s-1 for GNGDpYMPMSPKS (reaction catalyzed by the catalyctic domain of the enzyme in 50 mM Tris-HCl, pH 7.5, 50 mM NaCl, and 3 mM dithiothreitol, at 25°C) [Picha 2007]; 0.00016 s-1 for 6,8-difluoro-4-methylumbelliferyl phosphate (MKP-4, in 20 mM Tris-HCl (pH 8.0) containing 2 mM dithiothreitol) [Jeong 2006b]; 0.0035 s-1 for 6,8-difluoro-4-methylumbelliferyl phosphate (MKP-3, in 20 mM Tris-HCl (pH 8.0) containing 2 mM dithiothreitol) [Jeong 2006b]; 0.15 s-1 for 6,8-difluoro-4-methylumbelliferyl phosphate (MKP-5, in 20 mM Tris-HCl (pH 8.0) containing 2 mM dithiothreitol) [Jeong 2006b]
kcat in Homo sapiens: 0.21 s-1 for 6,8-difluoro-4-methylumbelliferyl phosphate (VHR, in 20 mM Tris-HCl (pH 8.0) containing 2 mM dithiothreitol) [Jeong 2006b]; 0.37 s-1 for p-nitrophenyl phosphate (mutant enzyme T36E, at pH 7.0 and 25°C) [Yu 2007]; 0.56 s-1 for p-nitrophenyl phosphate (mutant enzyme L29A, at pH 7.0 and 25°C) [Yu 2007]; 0.59 s-1 for p-nitrophenyl phosphate (mutant enzyme S35E, at pH 7.0 and 25°C) [Yu 2007]; 0.61 s-1 for p-nitrophenyl phosphate (mutant enzyme R33A, at pH 7.0 and 25°C) [Yu 2007]; 0.67 s-1 for p-nitrophenyl phosphate (mutant enzyme F28A, at pH 7.0 and 25°C) [Yu 2007]; 0.7 s-1 for p-nitrophenyl phosphate (wild type enzyme, at pH 7.0 and 25°C) [Yu 2007]; 0.73 s-1 for p-nitrophenyl phosphate (mutant enzyme C129S, at pH 7.0 and 25°C) [Yu 2007]; 0.81 s-1 for p-nitrophenyl phosphate (mutant enzyme K138A, at pH 7.0 and 25°C) [Yu 2007]; 0.89 s-1 for p-nitrophenyl phosphate (mutant enzyme S35E/T36E, at pH 7.0 and 25°C) [Yu 2007]; 0.01 s-1 for 4-nitrophenyl phosphate (mutant enzyme D236A/Q314A, at 30°C, in 0.15 M Bis-Tris, pH 6.0) [Critton 2008]; 0.03 s-1 for 4-nitrophenyl phosphate (mutant enzyme D236A, at 30°C, in 0.15 M Bis-Tris, pH 6.0) [Critton 2008]; 0.93 s-1 for 4-nitrophenyl phosphate (mutant enzyme Q314A, at 30°C, in 0.15 M Bis-Tris, pH 6.0) [Critton 2008]; 12.55 s-1 for 4-nitrophenyl phosphate (wild type enzyme, at 30°C, in 0.15 M Bis-Tris, pH 6.0) [Critton 2008]; 3-6 s-1 for DNL-(3,5-difluoro)YpYWD (pH 7.4) [Gopishetty 2008]; 3-6 s-1 for DDT-(3,5-difluoro)YDpYAA (pH 7.4) [Gopishetty 2008]; 32 s-1 for DNLYpYWD (pH 7.4) [Gopishetty 2008]; 33 s-1 for DDTYDpYAA (pH 7.4) [Gopishetty 2008]; 33 s-1 for REYEFpYAA (pH 7.4) [Gopishetty 2008]; 44 s-1 for RE-(3,5-difluoro)YEFpYAA (pH 7.4) [Gopishetty 2008]; 0.83 s-1 for 4-nitrophenyl phosphate (pH 7.0, 22°C, mutant F183C) [Zhang 2008c]; 1.7 s-1 for 4-nitrophenyl phosphate (pH 7.0, 22°C, mutant P186C/E187C) [Zhang 2008c]; 3.2 s-1 for 4-nitrophenyl phosphate (pH 7.0, 22°C, mutant P181C/P186C) [Zhang 2008c]; 3.5 s-1 for 4-nitrophenyl phosphate (pH 7.0, 22°C, mutant E187C) [Zhang 2008c]; 3.7 s-1 for 4-nitrophenyl phosphate (pH 7.0, 22°C, mutant P186C) [Zhang 2008c]; 3.9 s-1 for 4-nitrophenyl phosphate (pH 7.0, 22°C, mutant V185C) [Zhang 2008c]; 4.4 s-1 for 4-nitrophenyl phosphate (pH 7.0, 22°C, mutant G184C) [Zhang 2008c]; 5.1 s-1 for 4-nitrophenyl phosphate (pH 7.0, 22°C, wild-type enzyme) [Zhang 2008c]; 5.4 s-1 for 4-nitrophenyl phosphate (pH 7.0, 22°C, mutant E187C/S188C) [Zhang 2008c]; 6.4 s-1 for 4-nitrophenyl phosphate (pH 7.0, 22°C, mutant P181C/E187C) [Zhang 2008c]
kcat in Homo sapiens: 9.8 s-1 for 4-nitrophenyl phosphate (pH 7.0, 22°C, mutant P181C) [Zhang 2008c]; 24.4 s-1 for 4-nitrophenyl phosphate (pH 5.5, 25°C) [Brandao 2010]; 1.3 s-1 for WRKRFpYDWEF (pH 7.4, temperature not specified in the publication, SHP-2) [Ren 2011]; 1.7 s-1 for WRKRFpYDWEF (pH 7.4, temperature not specified in the publication, SHP-1) [Ren 2011]; 2-8 s-1 for ADEDFpYAA (pH 7.4, temperature not specified in the publication, SHP-2) [Ren 2011]; 3-6 s-1 for WAGDDpYAA (pH 7.4, temperature not specified in the publication, SHP-2) [Ren 2011]; 8.3 s-1 for LIEDNEpYTARQGA (pH 7.4, temperature not specified in the publication, RPTPalpha) [Ren 2011]; 8.9 s-1 for TSTEPQpYQPGENL (pH 7.4, temperature not specified in the publication, RPTPalpha) [Ren 2011]; 9.7 s-1 for TATEPQpYQPGEN (pH 7.4, temperature not specified in the publication, RPTPalpha) [Ren 2011]; 12 s-1 for SASASpYDWEF (pH 7.4, temperature not specified in the publication, SHP-1) [Ren 2011]; 13 s-1 for AWSpYADpYAA (pH 7.4, temperature not specified in the publication, SHP-1) [Ren 2011]; 17 s-1 for AYTEpYTpYAA (pH 7.4, temperature not specified in the publication, SHP-1) [Ren 2011]; 19 s-1 for AKFEDTpYAA (pH 7.4, temperature not specified in the publication, SHP-1) [Ren 2011]; 23 s-1 for SASASpYSASA (pH 7.4, temperature not specified in the publication, RPTPalpha) [Ren 2011]; 24 s-1 for AVWEFpYpYAA (pH 7.4, temperature not specified in the publication, SHP-1) [Ren 2011]; 26 s-1 for EADTApYAA (pH 7.4, temperature not specified in the publication, RPTPalpha) [Ren 2011]; 26 s-1 for SASASpYSASA (pH 7.4, temperature not specified in the publication, SHP-1) [Ren 2011]; 26 s-1 for EIFDFpYAA (pH 7.4, temperature not specified in the publication, SHP-2) [Ren 2011]; 30 s-1 for AAAAApYRHRR (pH 7.4, temperature not specified in the publication, RPTPalpha) [Ren 2011]; 30 s-1 for FDIDIpYAA (pH 7.4, temperature not specified in the publication, SHP-2) [Ren 2011]; 30 s-1 for FDEDFpYAA (pH 7.4, temperature not specified in the publication, SHP-2) [Ren 2011]; 30 s-1 for DWEDFpYAA (pH 7.4, temperature not specified in the publication, SHP-2) [Ren 2011]; 30 s-1 for DAEDFpYAA (pH 7.4, temperature not specified in the publication, SHP-2) [Ren 2011]; 32 s-1 for EIFDFpYAA (pH 7.4, temperature not specified in the publication, SHP-1) [Ren 2011]; 33 s-1 for FDIDIpYAA (pH 7.4, temperature not specified in the publication, SHP-1) [Ren 2011]; 35 s-1 for SASASpYDWEF (pH 7.4, temperature not specified in the publication, SHP-2) [Ren 2011]
kcat in Homo sapiens: 37 s-1 for WDEDFpYSASA (pH 7.4, temperature not specified in the publication, SHP-1) [Ren 2011]; 37 s-1 for DFEDFpYAA (pH 7.4, temperature not specified in the publication, SHP-2) [Ren 2011]; 39 s-1 for ARKRIpYAA (pH 7.4, temperature not specified in the publication, RPTPalpha) [Ren 2011]; 42 s-1 for WDEDFpYRWKF (pH 7.4, temperature not specified in the publication, SHP-1) [Ren 2011]; 42 s-1 for SASASpYSASA (pH 7.4, temperature not specified in the publication, SHP-2) [Ren 2011]; 43 s-1 for WDEDFpYDWEF (pH 7.4, temperature not specified in the publication, SHP-2) [Ren 2011]; 48 s-1 for WDEDFpYAA (pH 7.4, temperature not specified in the publication, SHP-2) [Ren 2011]; 49 s-1 for RRISTpYAA (pH 7.4, temperature not specified in the publication, RPTPalpha) [Ren 2011]; 50 s-1 for FYDIDpYAA (pH 7.4, temperature not specified in the publication, SHP-2) [Ren 2011]; 50 s-1 for WDEDFpYSASA (pH 7.4, temperature not specified in the publication, SHP-2) [Ren 2011]; 57 s-1 for WAGDDpYAA (pH 7.4, temperature not specified in the publication, SHP-1) [Ren 2011]; 66 s-1 for FYDIDpYAA (pH 7.4, temperature not specified in the publication, SHP-1) [Ren 2011]; 73 s-1 for WDEDFpYRWKF (pH 7.4, temperature not specified in the publication, SHP-2) [Ren 2011]; 75 s-1 for WDEDFpYDWEF (pH 7.4, temperature not specified in the publication, SHP-1) [Ren 2011]; 8.66 s-1 for 6,8-difluoro-4-methylumbelliferyl phosphate (at pH 7.4 and 25°C) [Bellomo 2014]; 3.1 s-1 for PQDKEY-pY-KVKEPG (pH 6.4, 25°C, recombinant PTPepsilon D1 domain, substrate is a JAK2 peptide) [Lountos 2018]; 3.2 s-1 for RKGSGD-pY-MPMSPK (pH 6.4, 25°C, recombinant PTPepsilon D1 domain, substrate is a IRS1 peptide) [Lountos 2018]; 3.6 s-1 for PGSAAP-pY-LKTKFI (pH 6.4, 25°C, recombinant PTPepsilon D1 domain, substrate is a STAT3 peptide) [Lountos 2018]; 0.027 s-1 for 4-nitrophenyl phosphate (pH 7.3, 22°C, recombinant enzyme) [Srinivasan 2016]; 0.033 s-1 for bis(4-nitrophenyl) phosphate (pH 7.3, 22°C, recombinant enzyme) [Srinivasan 2016]; 0.207 s-1 for 4-nitrophenyl phosphate (pH 7.3, 22°C, recombinant enzyme) [Srinivasan 2016]; 13.4 s-1 for [Eps15 peptide846-854 P850V]-tyrosine phosphate (recombinant wild-type enzyme, pH and temperature not specified in the publication) [Chen 2015]; 17.3 s-1 for [Eps15 peptide846-854]-tyrosine phosphate (recombinant wild-type enzyme, pH and temperature not specified in the publication) [Chen 2015]

References:
[Roome 1988] Roome, J.; O'Hare, T.; Pilch, P.F.; Brautigan, D.L. Protein phosphotyrosine phosphatase purified from the particulate fraction of human placenta dephosphorylates insulin and growth-factor receptors (1988), Biochem. J., 256, 493-500.
[Tonks 1988a] Tonks, N.K.; Diltz, C.D.; Fischer, E.H. Characterization of the major protein-tyrosine-phosphatases of human placenta (1988), J. Biol. Chem., 263, 6731-6737.
[Waheed 1988] Waheed, A.; Laidler, P.M.; Wo, Y.Y.P.; Van Etten, R.L. Purification and physicochemical characterization of a human placental acid phosphatase possessing phosphotyrosyl protein phosphatase activity (1988), Biochemistry, 27, 4265-4273.
[Sorio 1995] Sorio, C.; Mendrola, J.; Lou, Z.; LaForgia, S.; Croce, C.M.; Huebner, K. Characterization of the receptor protein tyrosine phosphatase gene product PTPgamma: binding and activation by triphosphorylated nucleotides (1995), Cancer Res., 55, 4855-4864.
[Dechert 1984] Dechert, U.; Adam, M.; Harder, K.W.; Clark-Lewis, I.; Jirik, F. Characterization of protein tyrosine phosphatase SH-PTP2. Study of phosphopeptide substrates and possible regulatory role of SH2 domains (1984), J. Biol. Chem., 269, 5602-5611.
[Hoppe 1994] Hoppe, E.; Berne, P.F.; Stock, D.; Rasmussen, J.S.; Moller, N.P.H. Expression, purification and crystallization of human phosphotyrosine phosphatase 1B (1994), Eur. J. Biochem., 223, 1069-1077.
[Harder 1994] Harder, K.W.; Owen, P.; Wong, L.K.H.; Aebersold, R.; Clark-Lewis, I.; Jirik, F.R. Characterization and kinetic analysis of the intracellular domain of human protein tyrosine phosphatase beta (HPTPbeta) using synthetic phosphopeptides (1994), Biochem. J., 298, 395-401.
[Sugimoto 1993] Sugimoto, S.; Lechleider, R.J.; Shoelson, S.E.; Neel, B.G.; Walsh, C.T. Expression, purification, and characterization of SH2-containing protein tyrosine phosphatase, SH-PTP2 (1993), J. Biol. Chem., 268, 227711-22776.
[Pei 1993] Pei, D.; Neel, B.G.; Walsh, C.T. Overexpression, purification, and characterization of SHPTPa, a src homology 2-containing protein-tyrosine-phosphatase (1993), Proc. Natl. Acad. Sci. USA, 90, 1092-1096.
[Romsicki 2003a] Romsicki, Y.; Kennedy, B.P.; Asante-Appiah, E. Purification and characterization of T cell protein tyrosine phosphatase reveals significant functional homology to protein tyrosine phosphatase-1B (2003), Arch. Biochem. Biophys., 414, 40-50.
[Pedersen 2004] Pedersen, A.K.; Guo, X.L.; Moller, K.B.; Peters, G.H.; Andersen, H.S.; Kastrup, J.S.; Mortensen, S.B.; Iversen, L.F.; Zhang, Z.Y.; Moller, N.P.H. Residue 182 influences the second step of protein-tyrosine phosphatase-mediated catalysis (2004), Biochem. J., 378, 421-433.
[Xie 2002] Xie, L.; Zhang, Y.L.; Zhang, Z.Y. Design and characterization of an improved protein tyrosine phosphatase substrate-trapping mutant (2002), Biochemistry, 41, 4032-4039.
[Peters 2000] Peters, G.H.; Iversen, L.F.; Branner, S.; Andersen, H.S.; Mortensen, S.B.; Olsen, O.H.; Moller, K.B.; Moller, N.P.H. Residue 259 is a key determinant of substrate specificity of protein-tyrosine phosphatases 1B and alpha (2000), J. Biol. Chem., 275, 18201-18209.
[Romsicki 2003b] Romsicki, Y.; Scapin, G.; Beaulieu-Audy, V.; Patel, S.; Becker, J.W.; Kennedy, B.P.; Asante-Appiah, E. Functional characterization and crystal structure of the C215D mutant of protein-tyrosine phosphatase-1B (2003), J. Biol. Chem., 278, 29009-29015.
[Qi 2002] Qi, Y.; Zhao, R.; Cao, H.; Sui, X.; Krantz, S.B.; Zhao, Z.J. Purification and characterization of protein tyrosine phosphatase PTP-MEG2 (2002), J. Cell. Biochem., 86, 79-89.
[Welte 2005] Welte, S.; Baringhaus, K.H.; Schmider, W.; Mueller, G.; Petry, S.; Tennagels, N. 6,8-Difluoro-4-methylumbiliferyl phosphate: a fluorogenic substrate for protein tyrosine phosphatases (2005), Anal. Biochem., 338, 32-38.
[McCain 2004] McCain, D.F.; Wu, L.; Nickel, P.; Kassack, M.U.; Kreimeyer, A.; Gagliardi, A.; Collins, D.C.; Zhang, Z.Y. Suramin derivatives as inhibitors and activators of protein-tyrosine phosphatases (2004), J. Biol. Chem., 279, 14713-14725.
[Montalibet 2006] Montalibet, J.; Skorey, K.; McKay, D.; Scapin, G.; Asante-Appiah, E.; Kennedy, B.P. Residues distant from the active site influence protein-tyrosine phosphatase 1B inhibitor binding (2006), J. Biol. Chem., 281, 5258-5266.
[Sohn 2007b] Sohn, J.; Rudolph, J. Temperature dependence of binding and catalysis for the Cdc25B phosphatase (2007), Biophys. Chem., 125, 549-555.
[Picha 2007] Picha, K.M.; Patel, S.S.; Mandiyan, S.; Koehn, J.; Wennogle, L.P. The role of the C-terminal domain of protein tyrosine phosphatase-1B in phosphatase activity and substrate binding (2007), J. Biol. Chem., 282, 2911-2917.
[Jeong 2006b] Jeong, D.G.; Yoon, T.S.; Kim, J.H.; Shim, M.Y.; Jung, S.K.; Son, J.H.; Ryu, S.E.; Kim, S.J. Crystal structure of the catalytic domain of human MAP kinase phosphatase 5: structural insight into constitutively active phosphatase (2006), J. Mol. Biol., 360, 946-955.
[Chen 2007] Chen, Y.; Xu, Y.; Bao, Q.; Xing, Y.; Li, Z.; Lin, Z.; Stock, J.B.; Jeffrey, P.D.; Shi, Y. Structural and biochemical insights into the regulation of protein phosphatase 2A by small t antigen of SV40 (2007), Nat. Struct. Mol. Biol., 14, 527-534.
[Yu 2007] Yu, X.; Sun, J.P.; He, Y.; Guo, X.; Liu, S.; Zhou, B.; Hudmon, A.; Zhang, Z.Y. Structure, inhibitor, and regulatory mechanism of Lyp, a lymphoid-specific tyrosine phosphatase implicated in autoimmune diseases (2007), Proc. Natl. Acad. Sci. USA, 104, 19767-19772.
[Critton 2008] Critton, D.A.; Tortajada, A.; Stetson, G.; Peti, W.; Page, R. Structural basis of substrate recognition by hematopoietic tyrosine phosphatase (2008), Biochemistry, 47, 13336-13345.
[Zhang 2008a] Zhang, X.Y.; Chen, V.L.; Rosen, M.S.; Blair, E.R.; Lone, A.M.; Bishop, A.C. Allele-specific inhibition of divergent protein tyrosine phosphatases with a single small molecule (2008), Bioorg. Med. Chem., 16, 8090-8097.
[Gopishetty 2008] Gopishetty, B.; Ren, L.; Waller, T.M.; Wavreille, A.S.; Lopez, M.; Thakkar, A.; Zhu, J.; Pei, D. Synthesis of 3,5-difluorotyrosine-containing peptides: application in substrate profiling of protein tyrosine phosphatases (2008), Org. Lett., 10, 4605-4608.
[Zhang 2008c] Zhang, X.Y.; Bishop, A.C. Engineered inhibitor sensitivity in the WPD loop of a protein tyrosine phosphatase (2008), Biochemistry, 47, 4491-4500.
[Brandao 2010] Brandao, T.A.; Hengge, A.C.; Johnson, S.J. Insights into the reaction of protein tyrosine phosphatase 1B. Crystal structures for transition-state analogs of both catalytic steps (2010), J. Biol. Chem., 285, 15874-15883.
[Ren 2011] Ren, L.; Chen, X.; Luechapanichkul, R.; Selner, N.G.; Meyer, T.M.; Wavreille, A.S.; Chan, R.; Iorio, C.; Zhou, X.; Neel, B.G.; Pei, D. Substrate specificity of protein tyrosine phosphatases 1B, RPTPalpha, SHP-1, and SHP-2 (2011), Biochemistry, 50, 2339-2356.
[Chia 2010] Chia, J.Y.; Gajewski, J.E.; Xiao, Y.; Zhu, H.J.; Cheng, H.C. Unique biochemical properties of the protein tyrosine phosphatase activity of PTEN-demonstration of different active site structural requirements for phosphopeptide and phospholipid phosphatase activities of PTEN (2010), Biochim. Biophys. Acta, 1804, 1785-1795.
[Bellomo 2014] Bellomo, E.; Massarotti, A.; Hogstrand, C.; Maret, W. Zinc ions modulate protein tyrosine phosphatase 1B activity (2014), Metallomics, 6, 1229-1239.
[Lountos 2018] Lountos, G.; Kurussi, S.; Zhao, B.; Dyas, B.; Burke, T.J.; Ulrich, R.; Waugh, D. High-resolution crystal structures of the D1 and D2 domains of protein tyrosine phosphatase epsilon for structure-based drug design (2018), Acta Crystallogr. Sect. D, 74, 1015-1026 .
[Srinivasan 2016] Srinivasan, B.; Marks, H.; Mitra, S.; Smalley, D.M.; Skolnick, J. Catalytic and substrate promiscuity distinct multiple chemistries catalysed by the phosphatase domain of receptor protein tyrosine phosphatase (2016), Biochem. J., 473, 2165-2177 .
[Hjortness 2018] Hjortness, M.; Riccardi, L.; Hongdusit, A.; Ruppe, A.; Zhao, M.; Kim, E.; Zwart, P.; Sankaran, B.; Arthanari, H.; Sousa, M.; De Vivo, M.; Fox, J. Abietane-type diterpenoids inhibit protein tyrosine phosphatases by stabilizing an inactive enzyme conformation (2018), Biochemistry, 57, 5886-5896 .
[Hengge 2015] Hengge, A.C. Kinetic isotope effects in the characterization of catalysis by protein tyrosine phosphatases (2015), Biochim. Biophys. Acta, 1854, 1768-1775 .
[Korntner 2018] Korntner, S.; Pomorski, A.; Krezel, A.; Bishop, A.C. Optimized allosteric inhibition of engineered protein tyrosine phosphatases with an expanded palette of biarsenical small molecules (2018), Bioorg. Med. Chem., 26, 2610-2620 .
[Ottana 2017] Ottana, R.; Paoli, P.; Nass, A.; Lori, G.; Cardile, V.; Adornato, I.; Rotondo, A.; Graziano, A.C.E.; Wolber, G.; Maccari, R. Discovery of 4-[(5-arylidene-4-oxothiazolidin-3-yl)methyl]benzoic acid derivatives active as novel potent allosteric inhibitors of protein tyrosine phosphatase 1B in silico studies and in vitro evaluation as insulinomimetic and anti-inflammatory agents (2017), Eur. J. Med. Chem., 127, 840-858 .
[Hon 2017] Hon, J.; Hwang, M.S.; Charnetzki, M.A.; Rashed, I.J.; Brady, P.B.; Quillin, S.; Makinen, M.W. Kinetic characterization of the inhibition of protein tyrosine phosphatase-1B by vanadyl (VO2+) chelates (2017), J. Biol. Inorg. Chem., 22, 1267-1279 .
[Jiang 2015] Jiang, H.; Sui, Y.; Cui, Y.; Lin, P.; Li, W.; Xing, S.; Wang, D.; Hu, M.; Fu, X. Expression, purification, and characterization of human osteoclastic protein-tyrosine phosphatase catalytic domain in Escherichia coli (2015), Protein Expr. Purif., 107, 7-12 .
[Chen 2015] Chen, K.E.; Li, M.Y.; Chou, C.C.; Ho, M.R.; Chen, G.C.; Meng, T.C.; Wang, A.H. Substrate specificity and plasticity of FERM-containing protein tyrosine phosphatases (2015), Structure, 23, 653-664 .